Reaction: a ubiquinone (MNXM1088977) + reduced [electron-transfer flavoprotein] (MNXM1090204) = a ubiquinol (MNXM1088978) + oxidized [electron-transfer flavoprotein] (MNXM1090203)
Not balanced or not checked.

The same reaction in each source database:
- Rhea: a ubiquinone + reduced [electron-transfer flavoprotein] = a ubiquinol + oxidized [electron-transfer flavoprotein] + H(+)

Names: electron-transferring-flavoprotein dehydrogenase
EC numbers: 1.5.5.1 (electron-transferring-flavoprotein dehydrogenase)
Source identifiers: Rhea 24052
MetaNetX MNXR166320
